Siah1 (siah E3 ubiquitin protein ligase 1)
Rattus norvegicus, UbiBrowser, known E3 ligase substrates

E3 family: RING

Substrates (1):
- Syp (synaptophysin): PMID 22199232
